periodate-oxidized adenosine
Rattus norvegicus, Comparative Toxicogenomics Database, MeSH C027579

Interactions in context:
- periodate-oxidized adenosine inhibits the reaction [Phenylephrine results in decreased expression of COX11 protein] (PMID 23818984)
- periodate-oxidized adenosine inhibits the reaction [Phenylephrine results in decreased expression of COX17 protein] (PMID 23818984)
- periodate-oxidized adenosine inhibits the reaction [Phenylephrine results in decreased expression of COX4I1 protein] (PMID 23818984)

Effects on cell and tissue processes:
- periodate-oxidized adenosine inhibits the reaction [Phenylephrine affects cellular copper ion homeostasis], in Myocytes, Cardiac (PMID 23818984)
- periodate-oxidized adenosine inhibits the reaction [Phenylephrine results in decreased cytochrome-c oxidase activity], in Myocytes, Cardiac, Cells, Cultured (PMID 23818984)
- periodate-oxidized adenosine inhibits the reaction [Phenylephrine results in increased homocysteine biosynthetic process], in Myocytes, Cardiac (PMID 23818984)
